Curated chemical-gene interactions, Comparative Toxicogenomics Database
Organism: organism not stated

The compound results in increased activity of protein:
- SIRT1 (PMID 26420067)

Compound: ginsenoslaloside-I (MeSH C000612923)
